Organism: Homo sapiens

Regulation collected from pathway and interaction resources:
1. RACK1 (Small ribosomal subunit protein RACK1) inhibits [this gene product] [TRIP; PMID 22174419]
2. AR (Androgen receptor) regulates transcription of [this gene product] [HTRIdb; PMID 20610535]

Intercellular roles and location: intracellular, ion channel, receptor, transmembrane, transporter

Target: PKD2L2
Identifier: Q9NZM6
Protein name: Polycystin-2-like protein 2